ModelSEED model template for archaea, version 6. Each reaction is followed by the functional roles that bring it into a model.

H2O + GTP => Formate + H+ + 7,8-Dihydroneopterin 3'-triphosphate (rxn00299; conditional)
  requires: GTP cyclohydrolase I (EC 3.5.4.16) type 1 OR GTP cyclohydrolase I (EC 3.5.4.16) type 2
H2O [cytosol] + ATP [cytosol] + Zn2+ [extracellular] => ADP [cytosol] + Phosphate [cytosol] + Zn2+ [cytosol] + H+ [cytosol] (rxn05150; conditional)
  requires: Zinc ABC transporter, ATP-binding protein ZnuC AND Zinc ABC transporter, inner membrane permease protein ZnuB AND Zinc ABC transporter, periplasmic-binding protein ZnuA AND Zinc ABC transporter, substrate-binding protein ZnuA AND Mn2+/Zn2+ ABC transporter, ATP-binding protein AND Zinc/manganese ABC transporter substrate binding protein AND zinc/manganese ABC transporter permease protein AND Zinc ABC transporter, ATP-binding protein AdcC AND Zinc ABC transporter, permease protein AdcB AND Zinc ABC transporter, permease protein ZnuB AND Zinc ABC transporter, substrate-binding lipoprotein AdcA
H+ [extracellular] + Riboflavin [extracellular] <=> H+ [cytosol] + Riboflavin [cytosol] (rxn05645; conditional)
  requires: Substrate-specific component RibU of riboflavin ECF transporter

Name of this pathway: Other